Reaction: Valyl-Valine [side 1] = Valyl-Valine [side 2]
Mass and charge balanced. Transport between compartments.

The same reaction in each source database:
- BiGG: Valyl-Valine [model boundary] = Valyl-Valine [extracellular]

Names: Exchange of ValVal

Source identifiers: BiGG EX_valval_e
MetaNetX MNXR157223
